mitochondrial tRNA modification (GO:0070900 ) aspartate
GO-CAM causal activity model. Organism: Schizosaccharomyces pombe, Schizosaccharomyces pombe 972h-.

Steps, upstream to downstream:
1. ATP:3'-cytidine-cytidine-tRNA adenylyltransferase activity, enabled by cca2 [biological aspect of ancestor, direct assay: GO_REF:0000033, PMID 30528393]
   occurs in: mitochondrial matrix [GO_REF:0000111]
   part of: mitochondrial tRNA 3'-end processing [GO_REF:0000033, PMID 30528393]
   is constitutively upstream of step 4 (dar2 aspartate-tRNA ligase activity) [direct assay: PMID 30528393]
2. activity of qtr2 [no data found: GO_REF:0000015]
   part of: tRNA wobble guanine modification [PMID 26424849]
   directly positively regulates (+) step 3 (qtr1 tRNA-guanosine(34) queuine transglycosylase activity) [no data found: GO_REF:0000015]
3. tRNA-guanosine(34) queuine transglycosylase activity, enabled by qtr1 [biological aspect of ancestor: GO_REF:0000033]
   part of: tRNA wobble guanine modification [PMID 24911101]
   is constitutively upstream of step 4 (dar2 aspartate-tRNA ligase activity) [biological aspect of ancestor: GO_REF:0000033]
4. aspartate-tRNA ligase activity, enabled by dar2 [biological aspect of ancestor: GO_REF:0000033]
   input: L-aspartate(1-) (located in mitochondrial matrix) [GO_REF:0000033]; SPMITTRNAASP.01
   occurs in: mitochondrial matrix [GO_REF:0000111]
   part of: tRNA aminoacylation for protein translation [GO_REF:0000033]
   provides input for step 5 (tuf1 protein-macromolecule adaptor activity)
5. protein-macromolecule adaptor activity, enabled by tuf1 [author statement supported by traceable reference: PMID 28132884]
   input: alpha-aminoacyl-tRNA; mitochondrial small ribosomal subunit
   occurs in: mitochondrial matrix [GO_REF:0000024]
   part of: mitochondrial translational elongation [GO_REF:0000033, PMID 15695360]

Gene products: SPMITTRNAASP.01, cca2, dar2, qtr1, qtr2, tuf1